# TAF11 (TATA-box binding protein associated factor 11)

Organism: Homo sapiens
Source: CollecTRI2
Regulator class: transcription cofactor
Content: signed links from curated resources and from text mining of abstracts (ExTRI2); counts in brackets are statements of an increase or a decrease

Activated targets (1):
- MYC (MYC proto-oncogene, bHLH transcription factor): ExTRI2; PMID 31167905
